Reaction: Hydroxymethylbilane <-> H2O + Uroporphyrinogen III (SABIO-RK)

Escherichia coli: uroporphyrinogen-III synthase (EC 4.2.1.75), hemD (P09126). Source: Purification and properties of uroporphyrinogen III synthase (co-synthase) from an overproducing recombinant strain of Escherichia coli K-12 (PMID 2557837).
  Hydroxymethylbilane => H2O + Uroporphyrinogen III; recombinant; kcat 500 s^-1, Km(Hydroxymethylbilane) 5e-06 M